Protoheme biosynthesis in Lacticaseibacillus paracasei (strain ATCC 334 / BCRC 17002 / CCUG 31169 / CIP 107868 / KCTC 3260 / NRRL B-441) (Lactobacillus paracasei)

Class: Porphyrin-containing compound metabolism

Member: Coproporphyrin III ferrochelatase, gene cpfC (LSEI_1991), UniProt Q036X3, EC 4.99.1.9
  coproporphyrin III + Fe(2+) => Fe-coproporphyrin III + 2 H(+) [RHEA:49572]
  Location: Cytoplasm
  Function: Involved in coproporphyrin-dependent heme b biosynthesis. Catalyzes the insertion of ferrous iron into coproporphyrin III to form Fe-coproporphyrin III.
  Evidence for the pathway: by sequence model
